Havcr1: innate immunity interactions
Curated in InnateDB. Organism: Mus musculus.

Havcr1 physically associates with Cd300lb (physical association). coimmunoprecipitation, pro-B cell, peripheral blood, PMID 20566714